Argininosuccinate lyase (gene ARGH, UniProt A7H3C0, HMDBP12563); also called ASAL, Arginosuccinase

Organism: Campylobacter jejuni subsp. doylei 269.97
EC: 4.3.2.1
Domains: Lyase_1 (PF00206), ASL_C2 (PF14698)

Reactions:
reaction R01086 (experimental data)

Pathways:
Alanine, aspartate and glutamate metabolism (map00250); Arginine biosynthesis (map00220); Biosynthesis of amino acids (map01230); Biosynthesis of secondary metabolites (map01110); L-arginine biosynthesis

Associated metabolites:
Carbamoyl

Gene Ontology:
Biological process: arginine biosynthetic process via ornithine
Cellular component: cytoplasm
Molecular function: argininosuccinate lyase activity